Naphthyl-2-oxomethyl-succinyl-CoA
KEGG compound C14119

Properties
* Formula: C36H46N7O20P3S
* Exact mass: 1021.1731
* Mol weight: 1021.77

Reactions
* Naphthyl-2-hydroxymethyl-succinyl CoA <=> Naphthyl-2-oxomethyl-succinyl-CoA + 2 H+ (R06907, EC 1.1.-.-)
* Naphthyl-2-oxomethyl-succinyl-CoA + CoA <=> 2-Naphthoyl-CoA + Succinyl-CoA (R06908, EC 2.3.1.-)

Pathways
* Naphthalene degradation (map00626)
* Microbial metabolism in diverse environments (map01120)
* Degradation of aromatic compounds (map01220)

Cross-references
* PubChem: 854355
* NIKKAJI: J2.788.028B
